Regulon: TyrR regulon
Species: Citrobacter koseri ATCC BAA-895
Database: RegPrecise 3
Biological process: Aromatic amino acid metabolism
Effector: Tyrosine; Phenylalanine
Regulator family: TyrR
Regulator locus tag: CKO_01393
Regulog: TyrR - Enterobacteriales
Regulator type: Transcription factor
Regulation mode: activator (repressor)
Size: 13 genes in 10 operons
Method: comparative genomics reconstruction; positions are relative to the first gene's start codon

Regulated operons:
Operon tpl
  Site: CTGGAAAGTTAAGTTTTCAC at -307 (score 4.3)
  tpl (CKO_03467): Tyrosine phenol-lyase (EC 4.1.99.2)
Operon ipdC
  Site: CTGTAAATCCTGCTTTCCAC at -101 (score 3.8)
  ipdC (CKO_00409): Indole-3-pyruvate decarboxylase (EC 4.1.1.74)
Operon tyrR
  Site: CTGTCAATAATTGTTGACAG at -90 (score 4.2)
  tyrR (CKO_01393): Transcriptional regulator of aromatic amino acid biosynthesis
Operon mtr
  Site: CCGTAAAGTAAAATATACAG at -129 (score 5.1)
  mtr (CKO_04558): Tryptophan-specific transport protein
Operon COG2814
  Sites: GAGTATTGAATTGTTTACGA at -87 (score 4.4); TAGTAATTTTTGATTTACAC at -65 (score 4.9)
  COG2814 (CKO_03376): Predicted tyrosine transporter, COG2814 family
Operon aroF-tyrA
  Sites: ATGTAAATTTTTATGTACGA at -165 (score 5.3); ATGTAAAGTAAAATTTACGG at -112 (score 5.4); GTGGATTGAAATCTTTACCG at -89 (score 4)
  aroF (CKO_03921): 2-keto-3-deoxy-D-arabino-heptulosonate-7-phosphate synthase (EC 2.5.1.54)
  tyrA (CKO_03920): Chorismate mutase I (EC 5.4.99.5) / Cyclohexadienyl dehydrogenase (EC 1.3.1.12)(EC 1.3.1.43)
Operon ompF
  Site: ccGTAAATTTttATTgACAg at -76 (score 5)
  ompF (CKO_02137): outer membrane porin F
Operon tyrP
  Site: TCGTAAACAATGGTATACAC at -83 (score 4.6)
  tyrP (CKO_01040): Tyrosine-specific transport protein
Operon aroP
  Site: GcGTAAAcaTAttaaTACAa at -87 (score 5)
  aroP (CKO_03262): Aromatic amino acid transport protein AroP
Operon aroL-yaiA-aroM
  Sites: ATGTAATGTTATTTTTACAC at -238 (score 5.4); GTGGAATGATTTATTTACAT at -163 (score 5)
  aroL (CKO_02783): Shikimate kinase III (EC 2.7.1.71)
  yaiA (CKO_02782): hypothetical protein
  aroM (CKO_02781): AroM family protein
